Kinetic measurements of one enzymatic reaction
Salmonella typhimurium: orotate phosphoribosyltransferase (EC 2.4.2.10), pyrE (P08870). Source: Locations and functional roles of conserved lysine residues in Salmonella typhimurium orotate phosphoribosyltransferase (PMID 7545005).
  - forward direction; rate law Michaelis-Menten; pH 8, 30 °C; concentration(Phosphonoacetate) 0.00025 to 0.02 M, kcat/Km(Phosphonoacetate) 20 M^-1 s^-1, Km(Phosphonoacetate) 0.00185 M, concentration(unknown compound) 0 to 2 mg/ml, kcat 0.04 s^-1

Reaction: Orotidine 5'-phosphate + Phosphonoacetate <-> Orotate + 5-Phospho-alpha-D-ribose 1-phosphonoacetate (SABIO-RK)